Organism: Homo sapiens
Category: Metabolic

## Description
Technetium Tc-99m succimer is a drug that is not metabolized by the human body as determined by current research and biotransformer analysis. Technetium Tc-99m succimer passes through the liver and is then excreted from the body mainly through the kidney.

## Proteins
Solute carrier organic anion transporter family member 1B1 (SLCO1B1, Q9Y6L6)

## Compounds and other labels in the diagram
Liver; Succimer

## References
PMID 29126136, PMID 10358072, PMID 10601278, PMID 10644574

Pathway: Technetium Tc-99m succimer Drug Metabolism (SMP0130587, PW132255)